Eda2r (MGI:MGI:2442860)
GO-CAM causal activity model. Organism: Mus musculus.

Annotated activities:
- Eda2r acts causally upstream of or within programmed cell death [automatically integrated combinatorial: PMID 12819136]
- Eda2r acts causally upstream of or within intrinsic apoptotic signaling pathway by p53 class mediator [genetic interaction: PMID 20434500]